Reaction: Isobutyrophenone (MNXM168017) + H(+) (MNXM1) + O2 (MNXM735438) + NADPH (MNXM738702) = Phenyl isobutyrate (MNXM168874) + NADP(+) (MNXM5) + H2O (WATER)
Mass and charge balanced.
Compounds:
- Isobutyrophenone (MNXM168017; sabiorkM:27481), C10H12O, charge 0, SMILES CC(C)C(=O)C1=CC=CC=C1
- H(+) (MNXM1; mnx:PROTON), H, charge 1, SMILES [H+]
- O2 (MNXM735438; chebi:15379), O2, charge 0, SMILES O=O
- NADPH (MNXM738702; chebi:57783), C21H26N7O17P3, charge -4, SMILES NC(=O)C1=CN([C@@H]2O[C@H](COP(=O)([O-])OP(=O)([O-])OC[C@H]3O[C@@H](N4C=NC5=C4N=CN=C5N)[C@H](OP(=O)([O-])[O-])[C@@H]3O)[C@@H](O)[C@H]2O)C=CC1
- Phenyl isobutyrate (MNXM168874; sabiorkM:27480), C10H12O2, charge 0, SMILES CC(C)C(=O)OC1=CC=CC=C1
- NADP(+) (MNXM5; chebi:58349), C21H25N7O17P3, charge -3, SMILES NC(=O)C1=CC=C[N+]([C@@H]2O[C@H](COP(=O)([O-])OP(=O)([O-])OC[C@H]3O[C@@H](N4C=NC5=C4N=CN=C5N)[C@H](OP(=O)([O-])[O-])[C@@H]3O)[C@@H](O)[C@H]2O)=C1
- H2O (WATER; mnx:WATER), H2O, charge 0, SMILES [H]O[H]

The same reaction in each source database:
- SABIO-RK: H+ + NADPH + O2 + Isobutyrophenone = H2O + NADP+ + Phenyl isobutyrate

Names: 4-hydroxyacetophenone monooxygenase
EC numbers: 1.14.13.84 (4-hydroxyacetophenone monooxygenase)
Source identifiers: SABIO-RK 12209
MetaNetX MNXR131159
